Pathway figure: Discovery of the Mechanism of Action of a Critical Tuberculosis Drug ♦
Paper: Discovery of the Mechanism of Action of a Critical Tuberculosis Drug ♦. J Biol Chem. 2013 Aug 9;288(32):23457-23457. PMC5395025, F1

Caption: Model of PAS mechanism of action in Mycobacterium. The normal folate pathway is depicted on the left. As a para-aminobenzoic acid (pABA) analog, PAS is incorporated into the folate pathway by competing with pABA in the reaction catalyzed by DHPS, the product of which is further processed by DHFS to generate hydroxyl dihydrofolate (right). This antimetabolite in turn inhibits DHFR activity (denoted by the T bar) and thus blocks the folate pathway (denoted by the cross).
